TPP regulon
Lactobacillus johnsonii NCC 533, RegPrecise 3

Biological process: Thiamine biosynthesis
Effector: Thiamine pyrophosphate
Regulator family: RF00059
Regulog: TPP - Lactobacillaceae
Regulator type: RNA regulatory element
Size: 3 genes in 1 operons
Method: comparative genomics reconstruction; positions are relative to the first gene's start codon

Regulated operons:
- ykoE-ykoD-ykoC. Element: GTAAATACATCTGGG... at -142 (score 59.4). Genes: ykoE (LJ0074): Substrate-specific component YkoE of thiamin-regulated ECF transporter for HydroxyMethylPyrimidine; ykoD (LJ0073): Duplicated ATPase component YkoD of energizing module of thiamin-regulated ECF transporter for HydroxyMethylPyrimidine; ykoC (LJ0072): Transmembrane component YkoC of energizing module of thiamin-regulated ECF transporter for HydroxyMethylPyrimidine.
